Organism: Pseudomonas aeruginosa PAO1
Location: Cytoplasmic Membrane
General function: transmembrane transport, drug transmembrane transport
Specific function: antiporter activity, drug transmembrane transporter activity, drug:proton antiporter activity

Protein: NorM (norM, PA1361); also called ydhE; norM; pmpM